CBS: innate immunity interactions
Curated in InnateDB. Organism: Homo sapiens.

STAT5A physically associates with CBS gene (physical association; CBS DNA). chromatin immunoprecipitation array, CD4-positive, alpha-beta T cell, peripheral blood, PMID 24497979